Fe(III)-[N-(C-5-[deoxy-beta-D-glucosyl]-2,3-dihydroxybenzoyl)-L-serine] (cpd38460) in ModelSEED biochemistry

formula C16H18FeNO11, charge 0; SMILES O=C(N[C@@H](CO)C(=O)[O-])c1cc([C@@H]2O[C@H](CO)[C@@H](O)[C@H](O)[C@H]2O)cc2c1[O][Fe+][O]2; InChIKey XQDCQPPMOATTGF-CSCLAODDSA-M

Synonyms: ferric-parcifarinate; ferric-parcifarinic acid; iron(III)-[salmochelin SX] complex

MetaCyc CPD-21608; ChEBI 143777

Formed in:
- H2O + Fe(III)-[N-(C-5-[deoxy-beta-D-glucosyl]-2,3-dihydroxybenzoyl)-L-serine]2 <=> Fe(III)-[N-(C-5-[deoxy-beta-D-glucosyl]-2,3-dihydroxybenzoyl)-L-serine] + N-(C-5-[deoxy-beta-D-glucosyl]-2,3-dihydroxybenzoyl)-L-serine (rxn54867)
- H2O + iron(III)-[diglucosyl-(2,3-dihydroxybenzoylserine)2] complex <=> Fe(III)-[N-(C-5-[deoxy-beta-D-glucosyl]-2,3-dihydroxybenzoyl)-L-serine] + N-(C-5-[deoxy-beta-D-glucosyl]-2,3-dihydroxybenzoyl)-L-serine (rxn57197)